Schematic representation of Glycolysis and pentose phosphate pathway
A systems biology approach for the identification of target genes for the improvement of itaconic acid production in Aspergillus species. An Li, et al. BMC Res Notes. 2013;6:505-505. PMC4235043, F1

Schematic representation of Glycolysis and pentose phosphate pathway. Broad arrows indicate the enzymes (indicated by the names of the corresponding genes) highly related to itaconic acid production as identified from the A. terreus clone based transcriptome data analysis (see Additional file : Table S1). Group I (black arrows) pgdA (6-phosphogluconate dehydrogenase), rpeA (ribulose-phosphate 3-epimerase), rpiB (ribose 5-phosphate isomerase), cadA (cis-aconitate decarboxylase), group II (vertically striped arrow) gpdA (glyceraldehyde-3-phosphate dehydrogenase), group III (white arrows) gpdB (glyceraldehyde-3-phosphate dehydrogenase), pppA (transaldolase). The vitamins dependent tklA (transketolase), pycA (pyruvate carboxylase) and pdcA (pyruvate decarboxylase) (thus related to the upregulated vitamin biosynthetic genes in group II and IV) were indicated with the blocked filled arrows.
